Four families of folate-independent methionine synthases
Four families of folate-independent methionine synthases. Morgan N. Price, et al. PLoS Genet. 2021 Feb;17(2):e1009342. PMC7857596, F1

(A) The standard pathway with 5-methyl-THF. (B) The reaction catalyzed by the core methionine synthases MesA and MesB. (C) The structure of methylcobalamin. Cobalamin has 5,6-dimethylbenzimidazole as the lower ligand, but many organisms use cobamides with other lower ligands. (D) The structure of 5-methyl-THF. Although THF is shown with a single glutamyl residue (at right), in the cell, THF is usually polyglutamylated.
